nonactin biosynthetic gene cluster from Streptomyces griseus subsp. griseus (MIBiG BGC0000252)

Organism: Streptomyces griseus subsp. griseus (NCBI taxon 67263)
Biosynthetic class: PKS
Locus: AF074603.2
Annotation: completeness unknown, quality questionable.

Compounds
- nonactin: C40H64O12, 736.4398 Da; SMILES C[C@@H]1C[C@H]2CC[C@H](O2)[C@@H](C(=O)O[C@H](C[C@@H]3CC[C@@H](O3)[C@H](C(=O)O[C@@H](C[C@H]4CC[C@H](O4)[C@@H](C(=O)O[C@H](C[C@@H]5CC[C@@H](O5)[C@H](C(=O)O1)C)C)C)C)C)C)C; bioactivity: antibacterial, antifungal, antiviral, cytotoxic; database ids pubchem:72519

Genes, in cluster order
- nonK (AAD37450.1; 425 aa, + strand): NonK. predicted role: biosynthetic, additional; domain order PKS_KS(Trans-AT-KS)
- nonJ (AAD37451.1; 426 aa, + strand): NonJ. predicted role: biosynthetic, additional; domain order PKS_KS(Hybrid-KS)
- nonM (AAD37452.1; 533 aa, + strand): putative ketoacyl reductase. predicted role: biosynthetic, additional; domain order PKS_KR
- nonE (AAD37453.1; 271 aa, + strand): putative ketoacyl reductase. predicted role: biosynthetic, additional; domain order PKS_KR
- nonD (AAC26133.1; 569 aa, + strand): putative diester hydrolase
- nonL (AAC26134.1; 555 aa, + strand): putative nonactic acid:CoASH ligase. predicted role: biosynthetic, additional; domain order AMP-binding
- nonS (AAC26135.1; 297 aa, + strand): nonactate synthase. predicted role: biosynthetic, additional; domain order ECH
- nonR (AAD37454.1; 279 aa, + strand): tetranactin resistance protein. predicted role: biosynthetic, additional; domains Abhydrolase_6, PF00561
- nonB (AAD37455.1; 168 aa, + strand): NonB
- nonC (AAD37456.1; 317 aa, + strand): NonC
- nonF (AAD37457.1; 234 aa, + strand): NonF
- nonI (AAD37458.1; 120 aa, + strand): putative acetoacetate reductase
- nonG (AAD37459.1; 242 aa, - strand): putative transcriptional repressor. predicted role: regulatory
- nonH (AAD37460.1; 276 aa, + strand): putative flavoprotein reductase

References: PMID 10650222